Reactions recorded in ECMDB (Escherichia coli K-12 MG1655)

PE(19:iso/15:0) + PG(19:iso/15:0) => Ethanolamine + CL(15:0cyclo/15:0cyclo/19:0cycv8c/19:0cycv8c) (PW_R004778)
PE(18:1(9Z)/16:1(9Z)) + PG(18:1(9Z)/16:0) => Ethanolamine + CL(18:1(9Z)/16:0/18:1(9Z)/16:1(9Z)) (PW_R004785)
PE(18:1(9Z)/18:1(9Z)) + PG(18:1(9Z)/16:0) => Ethanolamine + CL(18:1(9Z)/16:0/18:1(9Z)/18:1(9Z)) (PW_R004786)
PE(18:1(9Z)/18:1(9Z)) + PG(18:1(9Z)/16:1(9Z)) => Ethanolamine + CL(18:1(9Z)/16:1(9Z)/18:1(9Z)/18:1(9Z)) (PW_R004796)
PG(15:0cyclo/19:iso) + PE(15:0/18:1(9Z)) => CL(18:1(9Z)/15:0cyclo/15:0cyclo/19:0cycv8c) + Ethanolamine (PW_R004802)
PG(15:0/17:0cycw7c) + PE(15:0/18:1(9Z)) => CL(18:1(9Z)/15:0cyclo/15:0cyclo/17:0cycw7c) + Ethanolamine (PW_R004803)
PE(15:0/18:1(9Z)) + PG(15:0cyclo/14:0(3-OH)) => Ethanolamine + CL(18:1(9Z)/15:0cyclo/15:0cyclo/14:0) (PW_R004807)
PE(15:0/18:1(9Z)) + PG(16:0/18:1(9Z)) => Ethanolamine + CL(18:1(9Z)/15:0cyclo/16:0/18:1(9Z)) (PW_R004809)
PG(16:1(9Z)/18:1(9Z)) + PE(15:0/18:1(9Z)) => Ethanolamine + CL(18:1(9Z)/15:0cyclo/16:1(9Z)/18:1(9Z)) (PW_R004812)
PG(18:1(9Z)/18:1(9Z)) + PE(15:0/18:1(9Z)) => Ethanolamine + CL(18:1(9Z)/15:0cyclo/18:1(9Z)/18:1(9Z)) (PW_R004817)
Adenine + Phosphoribosyl pyrophosphate <=> Adenosine monophosphate + Pyrophosphate (R00190; PMID 22102590, 21988831)
PG(18:1(9Z)/19:iso) + PE(15:0/18:1(9Z)) => Ethanolamine + CL(18:1(9Z)/15:0cyclo/18:1(9Z)/19:0cycv8c) (PW_R004822)
PE(18:1(9Z)/18:1(9Z)) + PG(15:0/17:0cycw7c) => Ethanolamine + CL(18:1(9Z)/15:0cyclo/18:1(9Z)/17:0cycw7c) (PW_R004828)
PE(15:0/18:1(9Z)) + PG(18:1(9Z)/14:0(3-OH)) => Ethanolamine + CL(18:1(9Z)/15:0cyclo/18:1(9Z)/14:0) (PW_R004830)
PE(15:0/18:1(9Z)) + PG(19:iso/18:1(9Z)) => Ethanolamine + CL(18:1(9Z)/15:0cyclo/19:0cycv8c/18:1(9Z)) (PW_R004833)
PE(15:0/18:1(9Z)) + PG(19:0cycv8c/19:iso) => Ethanolamine + CL(18:1(9Z)/15:0cyclo/19:0cycv8c/19:0cycv8c) (PW_R004834)
PE(18:1(9Z)/18:1(9Z)) + PG(15:0/17:0cycw7c) => Ethanolamine + CL(18:1(9Z)/15:0cyclo/17:0cycw7c/18:1(9Z)) (PW_R004836)
PG(17:0/17:0) + PE(15:0/18:1(9Z)) => Ethanolamine + CL(18:1(9Z)/15:0cyclo/17:0cycw7c/17:0cycw7c) (PW_R004841)
PE(15:0/18:1(9Z)) + PG(14:0(3-OH)/18:1(9Z)) + PE(18:1(9Z)/15:0cyclo) => Ethanolamine + CL(18:1(9Z)/15:0cyclo/14:0/18:1(9Z)) (PW_R004844)
PE(14:0/18:1(9Z)) + PG(18:1(9Z)/16:0) => Ethanolamine + CL(18:1(9Z)/16:0/14:0/18:1(9Z)) (PW_R004848)
PG(18:1(9Z)/16:0) + PE(14:0/14:0) => Ethanolamine + CL(18:1(9Z)/16:0/14:0/14:0) (PW_R004850)
Adenosine monophosphate + Inosine triphosphate <=> ADP + IDP (PMID 21988831)
PE(14:0/18:1(9Z)) + PG(18:1(9Z)/16:1(9Z)) => Ethanolamine + CL(18:1(9Z)/16:1(9Z)/14:0/18:1(9Z)) (PW_R004853)
PG(18:1(9Z)/16:1(9Z)) + PE(14:0/14:0) => Ethanolamine + CL(18:1(9Z)/16:1(9Z)/14:0/14:0) (PW_R004858)
PG(18:1(9Z)/18:1(9Z)) + PE(19:0cycw8c/17:0cycw7c) => Ethanolamine + CL(18:1(9Z)/18:1(9Z)/19:0cycv8c/17:0cycw7c) (PW_R004863)
PE(19:0cycv8c/14:0(3-OH)) + PG(18:1(9Z)/18:1(9Z)) => Ethanolamine + CL(18:1(9Z)/18:1(9Z)/19:0cycv8c/14:0) (PW_R004865)
PE(19:0cycw8c/17:0cycw7c) + PG(18:1(9Z)/18:1(9Z)) => Ethanolamine + CL(18:1(9Z)/19:0cycv8c/18:1(9Z)/17:0cycw7c) (PW_R004870)
PG(18:1(9Z)/14:0(3-OH)) + PE(18:1(9Z)/19:iso) => Ethanolamine + CL(18:1(9Z)/19:0cycv8c/18:1(9Z)/14:0) (PW_R004875)
PE(18:1(9Z)/19:iso) + PG(19:0cycv8c/14:0(3-OH)) => Ethanolamine + CL(18:1(9Z)/19:0cycv8c/19:0cycv8c/14:0) (PW_R004880)
PE(19:0cycw8c/17:0cycw7c) + PG(18:1(9Z)/18:1(9Z)) => Ethanolamine + CL(18:1(9Z)/19:0cycv8c/17:0cycw7c/18:1(9Z)) (PW_R004886)
PG(18:1(9Z)/19:0cycv8c) + PE(14:0/18:1(9Z)) => Ethanolamine + CL(18:1(9Z)/19:0cycv8c/14:0/18:1(9Z)) (PW_R004903)
PG(18:1(9Z)/19:iso) + PE(14:0(3-OH)/19:0cycv8c) => Ethanolamine + CL(18:1(9Z)/19:0cycv8c/14:0/19:0cycv8c) (PW_R004907)
Adenosine monophosphate + Adenosine triphosphate <=> 2 ADP (R00127; PMID 22102590, 21988831)
PE(18:1(9Z)/19:iso) + PG(14:0/14:0) => Ethanolamine + CL(18:1(9Z)/19:0cycv8c/14:0/14:0) (PW_R004911)
PG(18:1(9Z)/18:1(9Z)) + PE(17:0cycw7c/17:0cycw7c) => Ethanolamine + CL(18:1(9Z)/17:0cycw7c/18:1(9Z)/17:0cycw7c) (PW_R004914)
PG(18:1(9Z)/18:1(9Z)) + PE(17:0cycw7c/14:0(3-OH)) => Ethanolamine + CL(18:1(9Z)/17:0cycw7c/18:1(9Z)/14:0) (PW_R004919)
PE(17:0cycw7c/17:0cycw7c) + PG(18:1(9Z)/19:iso) => Ethanolamine + CL(18:1(9Z)/17:0cycw7c/19:0cycv8c/17:0cycw7c) (PW_R004921)
PE(17:0cycw7c/17:0cycw7c) + PG(18:1(9Z)/18:1(9Z)) => Ethanolamine + CL(18:1(9Z)/17:0cycw7c/17:0cycw7c/18:1(9Z)) (PW_R004922)
PG(18:1(9Z)/19:iso) + PE(17:0cycw7c/17:0cycw7c) => Ethanolamine + CL(18:1(9Z)/17:0cycw7c/17:0cycw7c/19:0cycv8c) (PW_R004923)
PE(17:0cycw7c/17:0cycw7c) + PG(18:1(11Z)/17:0) => Ethanolamine + CL(18:1(9Z)/17:0cycw7c/17:0cycw7c/17:0cycw7c) (PW_R004926)
PE(17:0cycw7c/17:0cycw7c) + PG(18:1(9Z)/14:0(3-OH)) => Ethanolamine + CL(18:1(9Z)/17:0cycw7c/17:0cycw7c/14:0) (PW_R004930)
PE(17:0cycw7c/14:0(3-OH)) + PG(18:1(9Z)/18:1(9Z)) => Ethanolamine + CL(18:1(9Z)/17:0cycw7c/14:0/18:1(9Z)) (PW_R004934)
PE(17:0cycw7c/17:0cycw7c) + PG(18:1(9Z)/14:0(3-OH)) => Ethanolamine + CL(18:1(9Z)/17:0cycw7c/14:0/17:0cycw7c) (PW_R004936)
Adenosine monophosphate + Guanosine triphosphate <=> ADP + Guanosine diphosphate (PMID 21988831)
PE(17:0cycw7c/17:0cycw7c) + PG(18:1(9Z)/14:0(3-OH)) => Ethanolamine + CL(18:1(9Z)/17:0cycw7c/14:0/14:0) (PW_R004938)
PE(14:0/14:0) + PG(18:1(9Z)/18:1(9Z)) => Ethanolamine + CL(18:1(9Z)/14:0/14:0/18:1(9Z)) (PW_R004942)
PG(18:1(9Z)/14:0(3-OH)) + PE(14:0(3-OH)/19:0cycv8c) => Ethanolamine + CL(18:1(9Z)/14:0/14:0/19:0cycv8c) (PW_R004945)
PE(14:0/17:0cycw7c) + PG(18:1(9Z)/14:0(3-OH)) => Ethanolamine + CL(18:1(9Z)/14:0/14:0/17:0cycw7c) (PW_R004950)
PE(18:1(9Z)/14:0) + PG(14:0/14:0) => Ethanolamine + CL(18:1(9Z)/14:0/14:0/14:0) (PW_R004952)
PE(14:0(3-OH)/19:0cycv8c) + PG(19:iso/15:0cyclo) => Ethanolamine + CL(19:0cycv8c/15:0cyclo/14:0/19:0cycv8c) (PW_R004953)
PE(19:0cycw8c/17:0cycw7c) + PG(16:0/16:0) => Ethanolamine + CL(19:0cycv8c/16:0/16:0/17:0cycw7c) (PW_R004955)
PE(19:0cycv8c/14:0(3-OH)) + PG(16:0/16:0) => Ethanolamine + CL(19:0cycv8c/16:0/16:0/14:0) (PW_R004957)
PE(19:0cycv8c/19:iso) + PG(16:0/16:1(9Z)) => Ethanolamine + CL(19:0cycv8c/16:0/16:1(9Z)/19:0cycv8c) (PW_R004962)
PE(19:0cycv8c/19:iso) + PG(16:0/18:1(9Z)) => Ethanolamine + CL(19:0cycv8c/16:0/18:1(9Z)/19:0cycv8c) (PW_R004968)
Adenosine + Adenosine triphosphate => ADP + Adenosine monophosphate + Hydrogen ion (PMID 21988831)
PG(19:0cycv8c/16:0) + PE(19:0cycv8c/17:0cycw7c) => Ethanolamine + CL(19:0cycv8c/16:0/19:0cycv8c/17:0cycw7c) (PW_R004972)
PG(19:0cycv8c/14:0(3-OH)) + PE(16:0/19:0cycw8c) => Ethanolamine + CL(19:0cycv8c/16:0/19:0cycv8c/14:0) (PW_R004973)
PG(19:0cycv8c/16:0) + PE(17:0cycw7c/19:0cycv8c) => Ethanolamine + CL(19:0cycv8c/16:0/17:0cycw7c/19:0cycv8c) (PW_R004975)
PE(17:0cycw7c/17:0cycw7c) + PG(16:0/19:0cycw8c) => Ethanolamine + CL(19:0cycv8c/16:0/17:0cycw7c/17:0cycw7c) (PW_R004976)
PE(14:0(3-OH)/19:0cycv8c) + PG(16:0/19:0cycw8c) => Ethanolamine + CL(19:0cycv8c/16:0/14:0/19:0cycv8c) (PW_R004977)